Gliotoxin biosynthetic gene cluster from Aspergillus fumigatus Af293 (MIBiG BGC0003307)

Organism: Aspergillus fumigatus Af293 (NCBI taxon 330879)
Biosynthetic class: NRPS
Locus: AY838877.1, positions 1-27768. Evidence linking the locus to the compound: Gene expression correlated with compound production [doi:10.1016/j.femsle.2005.05.046]
Annotation: completeness unknown, quality questionable.

Compounds
- Gliotoxin: C13H14N2O4S2, 326.0395 Da; SMILES CN1C(=O)[C@]23CC4=CC=C[C@@H]([C@@H]4N2C(=O)[C@]1(SS3)CO)O; structure evidence: Other (RP-HPLC) [doi:10.1016/j.femsle.2005.05.046]; Mass spectrometry [doi:10.1007/s10156-002-0227-1]; Other (Sirodesmin homology) [doi:10.1007/s10156-002-0227-1]; database ids npatlas:NPA017485, pubchem:6223

References: doi:10.1016/j.femsle.2005.05.046, doi:10.1007/s10156-002-0227-1